Curated chemical-gene interactions, Comparative Toxicogenomics Database
Organism: Rattus norvegicus

Effects on cell and tissue processes:
- the compound inhibits the reaction [obeticholic acid results in increased apoptotic process], in Hepatocytes, Cells, Cultured (PMID 35267068)
- the compound inhibits the reaction [PX-102 results in increased apoptotic process], in Hepatocytes, Cells, Cultured (PMID 35267068)

Compound: 3-(2-(2-tert-butylphenylaminooxalyl)aminopropionylamino)-4-oxo-5-(2,3,5,6-tetrafluorophenoxy)pentanoic acid (MeSH C487112)
